MNXR135149: Polyphosphate:D-glucose 6-phosphotransferase

Reaction: beta-D-glucose 6-phosphate (MNXM1105856) = beta-D-glucose (MNXM1364060)
Not balanced or not checked.
Compounds:
- beta-D-glucose 6-phosphate (MNXM1105856; chebi:58247), C6H11O9P, charge -2, SMILES O=P([O-])([O-])OC[C@H]1O[C@@H](O)[C@H](O)[C@@H](O)[C@@H]1O
- beta-D-glucose (MNXM1364060; chebi:15903), C6H12O6, charge 0, SMILES OC[C@H]1O[C@@H](O)[C@H](O)[C@@H](O)[C@@H]1O
EC numbers: 2.7.1.63 (polyphosphate--glucose phosphotransferase)

The same reaction in each source database:
- ModelSEED rxn06120 (Polyphosphate:D-glucose 6-phosphotransferase; R02187; polyphosphate glucokinase; polyphosphate-D-(+)-glucose-6-phosphotransferase; polyphosphate-glucose 6-phosphotransferase; polyphosphate-glucose phosphotransferase; polyphosphate:D-glucose 6-phosphotransferase): beta-D-Glucose = beta-D-Glucose 6-phosphate
